3'-amino-3'-deoxy ATP (cpd22559) in ModelSEED biochemistry

formula C10H14N6O12P3, charge -3, mass 506.0; SMILES Nc1ncnc2c1ncn2[C@@H]1O[C@H](COP(=O)([O-])OP(=O)([O-])OP(=O)([O-])[O-])[C@@H]([NH3+])[C@H]1O; InChIKey FVGNJWDZZCJDML-QYYRPYCUSA-K

Synonyms: 3'-amino-3'-deoxy-ATP; 3'-amino-3'-deoxyATP

MetaCyc CPD-10100

Consumed in:
- 3'-amino-3'-deoxy ATP => 3'-Keto-3'-deoxy-ATP (rxn25574)
- H2O + 3'-amino-3'-deoxy ATP => PPi + H+ + 3'-Amino-3'-deoxy-AMP (rxn25575)